naphthyl-2-methylsuccinate synthase gamma subunit
KEGG ortholog K15568
Symbol: nmsC
EC: 4.1.99.-

## Reactions catalysed
- 2-Methylnaphthalene + Fumarate <=> 2-Naphtylmethylsuccinic acid (R06903)

## Pathways
- Naphthalene degradation (map00626)
- Microbial metabolism in diverse environments (map01120)
- Degradation of aromatic compounds (map01220)

## References
- Selesi D et al. Combined genomic and proteomic approaches identify gene clusters involved in anaerobic 2-methylnaphthalene degradation in the sulfate-reducing enrichment culture N47. J Bacteriol 192:295-306 (2010) doi:10.1128/JB.00874-09
